Phenylalanine, tyrosine and tryptophan biosynthesis in Lacticaseibacillus casei
Subsystem of Koduru2022 - Lactobacillus casei subsp. casei ATCC 393 (BioModels MODEL2210190001), a genome-scale metabolic model of Lacticaseibacillus casei. It holds 17 reactions and 13 genes.

1. shikimate dehdrogenase, EC 1.1.1.25
   3-Dehydroshikimate + H+ + NADPH <=> NADP+ + Shikimate  (cytoplasm)
   Genes: COBRAProtein527 [LBCZ_RS01660] or COBRAProtein528 [LBCZ_RS01670]

2. aromatic amino acid aminotransferase tyrosine, EC 2.6.1.5
   4-Methyl-2-oxopentanoate + L-Tyrosine <=> 3-(4-Hydroxyphenyl)pyruvate + L-Leucine  (cytoplasm)
   Genes: COBRAProtein482 [LBCZ_RS06665]

3. tyrosine transaminase, EC 2.6.1.5
   2-Oxoglutarate + L-Tyrosine <=> 3-(4-Hydroxyphenyl)pyruvate + L-Glutamate  (cytoplasm)
   Genes: COBRAProtein353 [LBCZ_RS06660]

4. aromatic amino acid aminotransferase tyrosine, EC 2.6.1.5
   (S)-3-Methyl-2-oxopentanoate + L-Tyrosine <=> 3-(4-Hydroxyphenyl)pyruvate + L-Isoleucine  (cytoplasm)
   Genes: COBRAProtein480 [LBCZ_RS06670]

5. aromatic amino acid aminotransferase tyrosine, EC 2.6.1.5
   Indolepyruvate + L-Tyrosine <=> 3-(4-Hydroxyphenyl)pyruvate + L-Tryptophan  (cytoplasm)
   Genes: COBRAProtein355 [LBCZ_RS06675]

6. aromatic amino acid aminotransferase tyrosine, EC 2.6.1.5
   Phenylpyruvate + L-Tyrosine <=> 3-(4-Hydroxyphenyl)pyruvate + L-Phenylalanine  (cytoplasm)
   Genes: COBRAProtein595 [LBCZ_RS12570] or COBRAProtein41 [LBCZ_RS10030]

7. phenylalanine transaminase, EC 2.6.1.58
   2-Oxoglutarate + L-Phenylalanine <=> L-Glutamate + Phenylpyruvate  (cytoplasm)
   Genes: COBRAProtein353 [LBCZ_RS06660]

8. aromatic amino acid aminotransferase, EC 2.6.1.57
   L-Glutamate + keto-Phenylpyruvate <=> 2-Oxoglutarate + L-Phenylalanine  (cytoplasm)
   Genes: COBRAProtein41 [LBCZ_RS10030] or COBRAProtein595 [LBCZ_RS12570]

9. aromatic amino acid aminotransferase phenylalanine, EC 2.6.1.58
   4-Methyl-2-oxopentanoate + L-Phenylalanine <=> L-Leucine + Phenylpyruvate  (cytoplasm)
   Genes: COBRAProtein353 [LBCZ_RS06660]

10. aromatic amino acid aminotransferase tryptophan, EC 2.6.1.27
   4-Methyl-2-oxopentanoate + L-Tryptophan <=> Indolepyruvate + L-Leucine  (cytoplasm)
   Genes: COBRAProtein79 [LBCZ_RS03615] or COBRAProtein114 [LBCZ_RS06920] or COBRAProtein353 [LBCZ_RS06660]

11. aromatic amino acid aminotransferase phenylalanine, EC 2.6.1.58
   Indolepyruvate + L-Phenylalanine <=> Phenylpyruvate + L-Tryptophan  (cytoplasm)
   Genes: COBRAProtein353 [LBCZ_RS06660]

12. aromatic amino acid aminotransferase phenylalanine, EC 2.6.1.58
   (S)-3-Methyl-2-oxopentanoate + L-Phenylalanine <=> L-Isoleucine + Phenylpyruvate  (cytoplasm)
   Genes: COBRAProtein353 [LBCZ_RS06660]

13. aromatic amino acid aminotransferase tryptophan, EC 2.6.1.27
   (S)-3-Methyl-2-oxopentanoate + L-Tryptophan <=> L-Isoleucine + Indolepyruvate  (cytoplasm)
   Genes: COBRAProtein79 [LBCZ_RS03615] or COBRAProtein114 [LBCZ_RS06920] or COBRAProtein353 [LBCZ_RS06660]

14. chorismate mutase, EC 5.4.99.5
   Chorismate => Prephenate  (cytoplasm)
   Genes: COBRAProtein592 [LBCZ_RS02175]

15. shikimate:NAD+ 3-oxidoreductase, EC 1.1.1.282
   3-Dehydroshikimate + H+ + NADH => NAD+ + Shikimate  (cytoplasm)
   Genes: COBRAProtein528 [LBCZ_RS01670]

16. Indole 3 acetamide amidohydrolase, EC 3.5.1.4
   H2O + (Indol-3-yl)acetamide => Indole-3-acetate + Ammonium  (cytoplasm)
   Genes: COBRAProtein637 [LBCZ_RS14035]

17. 3-phosphoshikimate 1-carboxyvinyltransferase, EC 2.5.1.19
   Phosphoenolpyruvate + Shikimate 5-phosphate <=> 5-O-(1-Carboxyvinyl)-3-phosphoshikimate + Phosphate  (cytoplasm)
   Genes: COBRAProtein552 [LBCZ_RS12140]